Organism: Homo sapiens

Ligands in cell-cell communication lists:
1. Dopamine: listed by MEBOCOST, MetaLinksDB; metabolite transporter; metabolite activation; score 999; PMID 30967134, 12707943, 27217152, 28924877, 17466074
2. Amphetamine: listed by MetaLinksDB; metabolite inhibition; score 997; score 999
3. Chloroprocaine: listed by MetaLinksDB; metabolite inhibition; score 820
4. Cocaine: listed by MetaLinksDB; metabolite inhibition; score 999; metabolite activation
5. DA (made or released through uptake): listed by NeuronChatDB; Neurotransmitter
6. Desipramine: listed by MetaLinksDB; metabolite inhibition; score 994
7. Epinephrine: listed by MetaLinksDB; metabolite activation
8. Ethanol: listed by MetaLinksDB; metabolite inhibition; score 913
9. Maprotiline: listed by MetaLinksDB; metabolite inhibition; score 716
10. Procaine: listed by MetaLinksDB; metabolite inhibition; score 918

Receptor: SLC6A3
Protein name: Sodium-dependent dopamine transporter